# Acyl-[acyl-carrier-protein]--UDP-N-acetylglucosamine O-acyltransferase (lpxA, PA3644); also called UDP-N-acetylglucosamine acyltransferase

Organism: Pseudomonas aeruginosa PAO1
Location: Cytoplasm
General function: Involved in transferase activity
Specific function: Involved in the biosynthesis of lipid A, a phosphorylated glycolipid that anchors the lipopolysaccharide to the outer membrane of the cell

## Reactions
a (3 R)-3-hydroxymyristoyl-[acp] + UDP- N-acetyl-α-D-glucosamine => a holo-[acyl-carrier protein] + UDP-3- O-[(3 R)-3-hydroxymyristoyl]- N-acetyl-α-D-glucosamine

## Metabolites
UDP-3-O-(3-Hydroxymyristoyl)-N-acetylglucosamine; UDP-3-O-[(3R)-3-hydroxymyristoyl]-N-acetyl-α-D-glucosamine; Uridine diphosphate-N-acetylglucosamine

## Gene Ontology
Function: acyl-[acyl-carrier-protein]-UDP-N-acetylglucosamine O-acyltransferase activity; acyltransferase activity; catalytic activity; O-acyltransferase activity; transferase activity; transferase activity, transferring acyl groups; transferase activity, transferring acyl groups other than amino-acyl groups
Process: lipid biosynthetic process; lipid metabolic process; metabolic process; primary metabolic process